Pathway figure: Regulation and mechanism of YAP/TAZ in the mechanical microenvironment of stem cells
Paper: Regulation and mechanism of YAP/TAZ in the mechanical microenvironment of stem cells. Ying Li, et al. Mol Med Rep. 2021 Jul;24(1):506. PMC8134874, F7

Caption: Notch signaling pathway. YAP/TAZ and notch regulation have a synergistic effect with each other to control stem cell preservation vs. differentiation and intercellular communication. YAP/TAZ, yes-associated protein/transcriptional coactivator with PDZ-binding motif.
